Automatic matches of the figure's words to Homo sapiens gene names (unchecked): TP53BP1, RBL1, E2F4, CTSL

Caption: Figure 3. Proposed model for the regulation of DNA repair mechanisms by A-type lamins. The loss of A-type lamins upregulates CTSL expression, resulting in elevated protein levels both in the nucleus and in the lysosomes. CTSL processes 53BP1, which then accumulates in the cytoplasm and is targeted to degradation by the lysosomal pathway and/or the proteasome. Loss of 53BP1 impairs DNA repair by NHEJ. On the other hand, CTSL degrades the pocket family proteins pRB and p107, favoring the formation of p130/E2F4 repression complexes, which in turn inhibit RAD51 and BRCA1 gene expression and thereby impair DNA repair by HR.
Paper: Regulating the levels of key factors in cell cycle and DNA repair. Abena B. Redwood, et al. Cell Cycle. 2011 Nov 1;10(21):3652-3657. PMC3918970, F3
Pathway figure: Regulating the levels of key factors in cell cycle and DNA repair
